Flavonoid biosynthesis in Oryza sativa subsp. indica (Rice)

Class: Secondary metabolite biosynthesis

Member: Chalcone--flavanone isomerase, gene CHI, UniProt A2XNF0, EC 5.5.1.6
  a chalcone = a flavanone.
  Function: Catalyzes the intramolecular cyclization of bicyclic chalcones into tricyclic (S)-flavanones. Responsible for the isomerization of 4,2',4',6'-tetrahydroxychalcone (also termed chalcone) into naringenin (By similarity).
Member: Chalcone synthase 1, gene CHS1, UniProt A2ZEX7, EC 2.3.1.74
  (E)-4-coumaroyl-CoA + 3 malonyl-CoA + 3 H(+) = 2',4,4',6'-tetrahydroxychalcone + 3 CO2 + 4 CoA [RHEA:11128]
